Versiconal (cpd31150) in ModelSEED biochemistry

formula C18H14O8, charge 0, mass 358.0689; SMILES O=C1c2cc(O)cc(O)c2C(=O)c2c1cc1c(c2O)[C@H](CCO)[C@@H](O)O1; InChIKey CMMJVRKBQZHKPV-VIIUKITBSA-N

Synonyms: (2S-3S)-2,4,6-trihydroxy-3-(2-hydroxyethyl)-5,10-dioxo-2,3,5,10-tetrahydroanthra[2,3-b]furan-8-olate; (2S-3S)-versiconal hemiacetal

KEGG C20507; ChEBI 77950

Formed in:
- NADP + Versiconol <=> NADPH + H+ + Versiconal (rxn40209)
- H2O + Versiconal hemiacetal acetate => Acetate + H+ + Versiconal (rxn40210)
Consumed in:
- Versiconal => H2O + Versicolorin C (rxn40211, EC 4.2.1.143)